RHEA:72227: sarcosine(out) + chloride(out) + 2 Na(+)(out) = sarcosine(in) + chloride(in) + 2 Na(+)(in)

Left side:
- sarcosine [sarcosine zwitterion] (outside): CHEBI:57433; formula C3H7NO2, charge 0; SMILES C[NH2+]CC(=O)[O-]
- chloride (outside): CHEBI:17996; formula Cl, charge -1; SMILES [Cl-]
- 2 x Na(+) [sodium(1+)] (outside): CHEBI:29101; formula Na, charge 1; SMILES [Na+]
Right side:
- sarcosine [sarcosine zwitterion] (inside): CHEBI:57433; formula C3H7NO2, charge 0; SMILES C[NH2+]CC(=O)[O-]
- chloride (inside): CHEBI:17996; formula Cl, charge -1; SMILES [Cl-]
- 2 x Na(+) [sodium(1+)] (inside): CHEBI:29101; formula Na, charge 1; SMILES [Na+]
Reaction SMILES (left to right): C[NH2+]CC(=O)[O-].[Cl-].[Na+].[Na+]>>C[NH2+]CC(=O)[O-].[Cl-].[Na+].[Na+]
Status: approved, transport across a membrane, chemically balanced.

Enzymes curated in Swiss-Prot (1 proteins, 1 organisms):
- Homo sapiens (Human): SLC6A20, Sodium- and chloride-dependent transporter XTRP3 (Q9NP91; experimental; PMID:15632147)

Literature: PMID:15632147
